Type: peptide

Targets:
PTH1 receptor [PTH1R] (agonist, full agonist; pIC50 7.8; human; PMID 10537121)
PTH2 receptor [PTH2R] (agonist, full agonist; pIC50 7.2; human; PMID 10537121)

Ligand: [Ile5,Trp23]PTHrP-(3-36) (human)